MNXR169153: reaction in the MetaNetX namespace

Reaction: H(+) + red chlorophyll catabolite = epoxypheophorbide a + H2O
Mass and charge balanced.
Compounds:
- H(+) (MNXM1; mnx:PROTON), H, charge 1, SMILES [H+]
- red chlorophyll catabolite (MNXM736916; chebi:58716), C35H36N4O7, charge -2, SMILES C=CC1=C(C)/C(=C/C2=N/C(=C3\C4=C(C(=O)[C-]3C(=O)OC)C(C)=C(CC3=C(CC)C(C)=C(C=O)N3)N4)[C@@H](CCC(=O)[O-])[C@@H]2C)NC1=O
- epoxypheophorbide a (MNXM730368; chebi:88233), C35H35N4O6, charge -1, SMILES C=CC1=C(C)/C2=C/C3=[NH+]/C(=C4\C5=C(C(=O)[C-]4C(=O)OC)C(C)=C(/C=C4\N=C(C(C)=C4CC)C4OC14N2)N5)[C@@H](CCC(=O)[O-])[C@@H]3C
- H2O (WATER; mnx:WATER), H2O, charge 0, SMILES [H]O[H]

The same reaction in each source database:
- Rhea 48164: epoxypheophorbide a + H2O = red chlorophyll catabolite + H(+)
